MNXR168015: reaction in the MetaNetX namespace

Reaction: ethanolamine + 1-octadecanoyl-2-(5Z,8Z,11Z,14Z)-eicosatetraenoyl-sn-glycero-3-phosphoserine = 1-octadecanoyl-2-(5Z,8Z,11Z,14Z)-eicosatetraenoyl-sn-glycero-3-phosphoethanolamine + L-serine
Mass and charge balanced.
Compounds:
- ethanolamine (MNXM218; chebi:57603), C2H8NO, charge 1, SMILES [NH3+]CCO
- 1-octadecanoyl-2-(5Z,8Z,11Z,14Z)-eicosatetraenoyl-sn-glycero-3-phosphoserine (MNXM78780; chebi:78269), C44H77NO10P, charge -1, SMILES CCCCC/C=C\C/C=C\C/C=C\C/C=C\CCCC(=O)O[C@H](COC(=O)CCCCCCCCCCCCCCCCC)COP(=O)([O-])OC[C@H]([NH3+])C(=O)[O-]
- 1-octadecanoyl-2-(5Z,8Z,11Z,14Z)-eicosatetraenoyl-sn-glycero-3-phosphoethanolamine (MNXM71618; chebi:78268), C43H78NO8P, charge 0, SMILES CCCCC/C=C\C/C=C\C/C=C\C/C=C\CCCC(=O)O[C@H](COC(=O)CCCCCCCCCCCCCCCCC)COP(=O)([O-])OCC[NH3+]
- L-serine (MNXM737787; chebi:33384), C3H7NO3, charge 0, SMILES [NH3+][C@@H](CO)C(=O)[O-]

The same reaction in each source database:
- Rhea 41500: 1-octadecanoyl-2-(5Z,8Z,11Z,14Z)-eicosatetraenoyl-sn-glycero-3-phosphoethanolamine + L-serine = 1-octadecanoyl-2-(5Z,8Z,11Z,14Z)-eicosatetraenoyl-sn-glycero-3-phosphoserine + ethanolamine
